Curated chemical-gene interactions, Comparative Toxicogenomics Database
Organism: Rattus norvegicus

Effects on cell and tissue processes:
- the compound results in decreased monoatomic ion transport, in Pulmonary Artery, Myocytes, Smooth Muscle (PMID 9950882)

Compound: Phentermine (MeSH D010645)
